Organism: Arabidopsis thaliana
Source: ATRM (Arabidopsis Transcriptional Regulatory Map)

Repressed targets (1):
- WOX5 (AT3G11260), WUSCHEL related homeobox 5: PMID 20543136

Regulon: ARF16 regulon
Regulator gene: AT4G30080, auxin response factor 16
